YME1L1: pathway-derived functional interactions
Reactome functional interaction network. Organism: Homo sapiens.

- YME1L1 acts on [catalysis] SMDT1.
- YME1L1 is acted on by [catalysis, same complex, shared input] OMA1.
- YME1L1 is functionally linked, without direction, to [same complex, shared input] CHCHD2, COX4I1, MICU2, MT-CO2, MT-ND1, MT-ND2, MT-ND5, MT-ND6, NDUFB6, OPA1, PRELID1, STARD7, TIMM10, TIMM17A, TIMM22, TIMM9, TRIAP1.
- YME1L1 is functionally linked, without direction, to [same complex] PARL, STOML2.